# MYOD1
Type: protein
Organism: Homo sapiens
Identifier: P15172
Protein name: Myoblast determination protein 1

Targets:
- MYOD1 up-regulates CDKN1A (indirect). PMID 7791789
- MYOD1 up-regulates Differentiation (phenotype) (indirect). PMID 16275751
- MYOD1 up-regulates Skeletal_muscle_differentiation (phenotype) (indirect). PMID 8288123
- MYOD1 up-regulates SMARCA4 by binding; target in SWI/SNF complex. PMID 17194702
- MYOD1 up-regulates SMARCD3 by binding. PMID 15870273
- MYOD1 up-regulates SWI/SNF complex (complex) by binding. PMID 17194702
- MYOD1 is a component of MYOD/E12E47 (complex). PMID 18094043
- MYOD1 is a component of MYOD/E2-2 (complex). PMID 16847330
- MYOD1 is a component of MYOD/HEB (complex). PMID 16847330
- MYOD1 is a component of MYOD1/SWI/SNF complex (complex). PMID 17194702
- MYOD1 increases the expression of CCND3 by transcriptional regulation. PMID 10373569
- MYOD1 up-regulates CDKN1A by transcriptional regulation. PMID 25211658
- MYOD1 increases the expression of CDKN1A by transcriptional regulation. PMID 10373569
- MYOD1 increases the expression of FST by transcriptional regulation (indirect). PMID 15130492
- MYOD1 increases the expression of ITGA7 by transcriptional regulation. PMID 8798472
- MYOD1 increases the expression of MYH7 by transcriptional regulation (indirect). PMID 17111365
- MYOD1 increases the expression of MYOG by transcriptional regulation. PMID 12694204, PMID 18676376, PMID 15870273
- MYOD1 up-regulates the quantity of PJA1 by transcriptional regulation. PMID 28067271
- MYOD1 increases the expression of RB1 by transcriptional regulation. PMID 10373569
- MYOD1 increases the expression of VEGFA by transcriptional regulation. PMID 18094043
- MYOD1 represses the expression of DES by transcriptional regulation. PMID 25653159
- MYOD1 represses the expression of SP1 by transcriptional regulation. PMID 9148896